MNXR156895: Exchange reaction for lovastatin in intestinal lumen

Reaction: lovastatin [side 1] = lovastatin [side 2]
Mass and charge balanced. Transport between compartments.
Compounds:
- lovastatin (MNXM60387; chebi:40303), C24H36O5, charge 0, SMILES CC[C@H](C)C(=O)O[C@H]1C[C@@H](C)C=C2C=C[C@H](C)[C@H](CC[C@@H]3C[C@@H](O)CC(=O)O3)[C@H]21

The same reaction in each source database:
- BiGG EX_lvst_e (Exchange reaction for lovastatin in intestinal lumen): Lovastatin lactone form [model boundary] = Lovastatin lactone form [extracellular]
- BiGG LVSTitr: Lovastatin lactone form [endoplasmic reticulum] = Lovastatin lactone form [cytosol]
- BiGG LVSTtu (Uptake of lovastatin by enterocytes): Lovastatin lactone form [cytosol] = Lovastatin lactone form [extracellular]
- VMH LVSTitr: lovastatin lactone form [cytosol] => lovastatin lactone form [endoplasmic reticulum]
- VMH LVSTtu: lovastatin lactone form [extracellular] => lovastatin lactone form [cytosol]
